SNR17A (SGD:S000007294)
GO-CAM causal activity model. Organism: Saccharomyces cerevisiae S288C.

Annotated activities:
- SNR17A has RNA binding; input RDN37-2 [PMID 3327689]
- SNR17A has RNA binding [PMID 3327689]
- SNR17A has RNA binding; input RDN37-1 [PMID 3327689]
- SNR17A acts in endonucleolytic cleavage in ITS1 to separate SSU-rRNA from 5.8S rRNA and LSU-rRNA from tricistronic rRNA transcript (SSU-rRNA, 5.8S rRNA, LSU-rRNA) [PMID 7556076]
- SNR17A acts in endonucleolytic cleavage in 5'-ETS of tricistronic rRNA transcript (SSU-rRNA, 5.8S rRNA, LSU-rRNA) [PMID 7556076]
- SNR17A acts in endonucleolytic cleavage to generate mature 5'-end of SSU-rRNA from (SSU-rRNA, 5.8S rRNA, LSU-rRNA) [PMID 7556076]
- SNR17A has rRNA binding [PMID 7556076]
Other statements:
- SNR17A (located in nucleolus) [PMID 8455623]
- SNR17A (part of 90S preribosome) [PMID 15231838]
- SNR17A (part of box C/D methylation guide snoRNP complex) [PMID 10733567]
- SNR17A (part of small-subunit processome) [PMID 12068309]
- endonucleolytic cleavage in 5'-ETS of tricistronic rRNA transcript (SSU-rRNA, 5.8S rRNA, LSU-rRNA)
- endonucleolytic cleavage in ITS1 to separate SSU-rRNA from 5.8S rRNA and LSU-rRNA from tricistronic rRNA transcript (SSU-rRNA, 5.8S rRNA, LSU-rRNA)
- endonucleolytic cleavage to generate mature 5'-end of SSU-rRNA from (SSU-rRNA, 5.8S rRNA, LSU-rRNA)